Complex: ADGRG1-COL3A1 complex
Species: Homo sapiens
Database: CORUM
Functions: G protein-coupled receptor signaling pathway; brain development
Disease: Collagens are one of the major constituents of the pial membrane, which plays a crucial role in neuronal migration and cortical lamination during brain development. Type III procollagen, the chains of which are encoded by COL3A1, is the ligand of the G protein-coupled receptor 56 (GPR56), also known as adhesion G protein-coupled receptor G1. Bi-allelic mutations in GPR56 give rise to cobblestone-like malformation, white matter changes and cerebellar dysplasia. This report shows that bi-allelic mutations in COL3A1 are associated with a similar phenotype (PMID: 28258187).
Cell line: skin fibroblasts
Purification: coimmunoprecipitation
Reference: PMID 28258187

Subunits (2):
- COL3A1 (collagen type III alpha 1 chain): Collagen alpha-1(III) chain
- ADGRG1 (adhesion G protein-coupled receptor G1): Adhesion G-protein coupled receptor G1
